EC 3.1.3.2: acid phosphatase

Other names: acid phosphomonoesterase; glycerophosphatase; phosphomonoesterase
Class: Hydrolases (EC 3.-.-.-) > Acting on ester bonds (EC 3.1.-.-) > Phosphoric monoester hydrolases (EC 3.1.3.-)
Reaction catalysed:
- a phosphate monoester + H2O = an alcohol + phosphate
Rhea reactions: a phosphate monoester + H2O = an alcohol + phosphate (RHEA:15017)
Comments:
- Wide specificity.
- Also catalyzes transphosphorylations.
Cofactors recorded on its proteins: Fe cation (27), Zn(2+) (27), Mg(2+) (26), Fe(3+) (6), Fe(2+) (6), Mn(2+) (4), Cu(2+) (3), a metal cation (2), Cu cation (1)
Pathways recorded on its proteins:
- Carbohydrate biosynthesis; gluconeogenesis (1)

Swiss-Prot proteins (118 in 57 organisms):
- Actinobacillus succinogenes (strain ATCC 55618 / DSM 22257 / CCUG 43843 / 130Z): aphA (A6VP72)
- Aggregatibacter actinomycetemcomitans serotype C (strain D11S-1) (Actinobacillus actinomycetemcomitans): aphA (C9R7B6)
- Apis mellifera (Honeybee): Q5BLY5
- Arabidopsis thaliana (Mouse-ear cress): PAP10 (Q9SIV9), PAP11 (Q9SI18), PAP12 (Q38924), PAP13 (O48840), PAP15 (Q9SFU3), PAP17 (Q9SCX8), PAP18 (Q9LJU7), PAP19 (Q9LX83), PAP20 (Q9LXI7), PAP21 (Q9LXI4), PAP22 (Q8S340), PAP23 (Q6TPH1), PAP25 (O23244), PAP26 (Q949Y3), PAP3 (Q8H129), PAP4 (Q8VYU7), PAP5 (Q9C927), PAP6 (Q9C510), PAP7 (Q8S341), PAP8 (Q8VYZ2)
- Aspergillus ficuum: aphA (Q12546)
- Aspergillus fumigatus (strain ATCC MYA-4609 / CBS 101355 / FGSC A1100 / Af293) (Neosartorya fumigata): phoA (Q8X176)
- Aspergillus niger: phoA (P34724), pacA (P20584)
- Bos taurus (Bovine): ACP5 (E1B8A0), ACP1 (P11064), ACP2 (Q0P5F0), ACP3 (A6H730)
- Caenorhabditis briggsae: acp-1 (Q619N4)
- Caenorhabditis elegans: acp-1 (Q23534), pho-10 (Q09448), pho-11 (Q09451), pho-1 (Q19076), pho-5 (Q10944), F26C11.1 (Q09549)
- Citrobacter rodentium (strain ICC168) (Citrobacter freundii biotype 4280): aphA (D2TRT2)
- Cryphonectria parasitica (strain ATCC 38755 / EP155): APHA (A0A9P5CTI1)
- Danio rerio (Zebrafish) (Brachydanio rerio): acp7 (A5D6U8)
- Dictyostelium discoideum (Social amoeba): acp1 (Q55GW2), DDB_G0284753 (Q54P72), DDB_G0284755 (Q54P71)
- Drosophila melanogaster (Fruit fly): primo-1 (P82890), primo-2 (P82891)
- Edwardsiella ictaluri (strain 93-146): aphA (C5BC46)
- Enterobacter lignolyticus (strain SCF1): aphA (E3G2D1)
- Enterobacter sp. (strain 638): aphA (A4W5G8)
- Escherichia coli (strain K12): aphA (P0AE22)
- Gallus gallus (Chicken): ACP1 (Q5ZKG5)
- Glycine max (Soybean) (Glycine hispida): PAP (Q09131)
- Haemophilus influenzae (strain ATCC 51907 / DSM 11121 / KW20 / Rd): aphA (P44009)
- Haemophilus parainfluenzae (strain T3T1): aphA (E1W3A7)
- Homo sapiens (Human): ACP7 (Q6ZNF0), ACP5 (P13686), ACP1 (P24666), ACP2 (P11117), ACP3 (P15309)
- Ipomoea batatas (Sweet potato) (Convolvulus batatas): PAP1 (Q9SE00), PAP2 (Q9SDZ9)
- Klebsiella variicola (strain 342) (Klebsiella pneumoniae): aphA (B5XXX7)
- Kluyveromyces lactis (strain ATCC 8585 / CBS 2359 / DSM 70799 / NBRC 1267 / NRRL Y-1140 / WM37) (Yeast) (Candida sphaerica): KLLA0B14839g (P08540), PHO5 (P52289)
- Komagataella pastoris (Yeast) (Pichia pastoris): PHO1 (P52291)
- Macaca fascicularis (Crab-eating macaque) (Cynomolgus monkey): ACP2 (Q4R5N9)
- Marinomonas sp. (strain MWYL1): aphA (A6W230)
- Morganella morganii (Proteus morganii): aphA (Q59544), phoC (P28581)
- Mus musculus (Mouse): Acp7 (Q8BX37), Acp5 (Q05117), Acp1 (Q9D358), Acp2 (P24638), Acp3 (Q8CE08)
- Mycobacterium tuberculosis (strain ATCC 25618 / H37Rv): sapM (O53361), gpm2 (Q6MWZ7)
- Oryctolagus cuniculus (Rabbit): ACP5 (O97860)
- Penicillium chrysogenum (Penicillium notatum): PHOA (P37274)
- Phaseolus vulgaris (Kidney bean) (French bean): P80366
- Plasmodium falciparum (isolate 3D7): GAP50 (Q8I2X3)
- Pongo abelii (Sumatran orangutan) (Pongo pygmaeus abelii): ACP1 (Q5REM7), ACP2 (Q5NVF6)
- Proteus mirabilis: aphA (P56527)
- Proteus mirabilis (strain HI4320): aphA (B4ET41)
- Providencia stuartii: phoN (P26975)
- Rahnella sp. (strain Y9602): aphA (E8XMF0)
- Rattus norvegicus (Rat): Acp5 (P29288), Acp1 (P41498), Acp2 (P20611), Acp3 (P20646)
- Saccharomyces cerevisiae (strain ATCC 204508 / S288c) (Baker's yeast): PHO3 (P24031), PHO5 (P00635), PHO11 (P35842), PHO12 (P38693), DIA3 (P52290), LTP1 (P40347)
- Salmonella arizonae (strain ATCC BAA-731 / CDC346-86 / RSK2980): aphA (A9MGN4)
- Salmonella typhi: aphA (O08430), phoN (Q934J6)
- Salmonella typhimurium: aphA (Q540U1)
- Salmonella typhimurium (strain LT2 / SGSC1412 / ATCC 700720): aphA (P58683), phoN (P26976)
- Schizophyllum commune (Split gill fungus): B3EWC6
- Schizosaccharomyces pombe (strain 972 / ATCC 24843) (Fission yeast): pho1 (P08091), pho4 (Q01682), SPBC21H7.03c (O60172), stp1 (P41893)
- Shigella flexneri: aphA (P0AE23)
- Solanum lycopersicum (Tomato) (Lycopersicon esculentum): APS1 (P27061), P83380, P83379
- Sus scrofa (Pig): ACP5 (P09889), ACP1 (P81693)
- Xenopus laevis (African clawed frog): acp2 (B1H1P9), acp4 (Q3KQG9)
- Xenorhabdus bovienii (strain SS-2004) (Xenorhabdus nematophila subsp. bovienii): aphA (D3UWV6)
- Yarrowia lipolytica (strain CLIB 122 / E 150) (Yeast) (Candida lipolytica): PHO2 (P30887)
- Zymomonas mobilis subsp. mobilis (strain ATCC 31821 / ZM4 / CP4): phoC (P14924)
